SBML model, repository egonw/xenobiotic-metabolism: WP2541

Publication: PMID 21383205

Metabolism of sulindac involves various enzymes.


Species
- Sulindac sulfide: symbol species_0; initial 0
- MsrA: symbol species_1; initial 0; Ensembl ENSRNOG00000012440
- MsrB3: symbol species_2; initial 0; Ensembl ENSRNOG00000042668
- MsrB2: symbol species_3; initial 0; Ensembl ENSRNOG00000016873
- Sulindac-S: symbol species_4; initial 0; PubChem 11245227
- da567: symbol species_5; initial 0
- bf268: symbol species_6; initial 0
- Sulindac sulfone: symbol species_7; initial 0. The structure for the sulfone in the paper is inconsistent with the entries in ChemSpider and PubChem; I assume the paper made typographic errors.
- Sulindac-R: symbol species_8; initial 0; PubChem 16046677
- CYP1A2: symbol species_9; initial 0; Ensembl ENSRNOG00000016173
- FMO: symbol species_10; initial 0; InterPro IPR000960
- CYP1A1: symbol species_11; initial 0; Ensembl ENSRNOG00000019500

Reactions
1. id88e36fe3 (biochemical reaction): Sulindac-S => Sulindac sulfide
   catalyst: MsrA
2. id4bb9df15 (biochemical reaction): Sulindac-R => Sulindac sulfone
   catalyst: bf268
3. id6412c6f1 (biochemical reaction): Sulindac-R => Sulindac sulfide
   catalyst: da567
4. id1d00538b (biochemical reaction): Sulindac sulfide => Sulindac-R
   catalyst: FMO